Organism: Arabidopsis thaliana
Cofactors: FMN
EC: 1.3.5.2

## Function
Catalyzes the conversion of dihydroorotate to orotate with quinone as electron acceptor.

## Reactions catalysed
Dihydroorotate + Quinone <=> Hydroquinone + Orotate

Enzyme or complex: Dihydroorotate dehydrogenase (Dihydroorotate dehydrogenase (quinone), mitochondrial, PYRD, UniProt P32746)